Organism: Bacillus subtilis 168
Source: SubtiWiki functional category

Genes and their functions:
- xlyB (BSU_12460): PBSX prophage-mediated lysis
- yueB (BSU_31860): export of yfjA, yukE, yxiB, ywqH

This is the category Phage-related functions

Parent categories: Prophages and mobile genetic elements > Prophages
